Regulon: GabR regulon
Species: Bacillus licheniformis DSM 13
Database: RegPrecise 3
Biological process: Gamma-aminobutyrate utilization
Effector: Pyridoxal-5-phosphate; Gamma-aminobutyric acid
Regulator family: GntR/MocR
Regulator locus tag: BLi00473
Regulog: GabR - Bacillales
Regulator type: Transcription factor
Regulation mode: repressor (activator)
Size: 3 genes in 1 operons
Method: comparative genomics reconstruction; positions are relative to the first gene's start codon

Regulated operons:
Operon gabT-gabP-gabD
  Site: TACCAT-(13)-TTGGTA-(10)-TACCAA at -87 (score 12.5)
  gabT (BLi00474): Gamma-aminobutyrate:alpha-ketoglutarate aminotransferase (EC 2.6.1.19)
  gabP (BLi00475): Gamma-aminobutyrate permease
  gabD (BLi00476): Succinate-semialdehyde dehydrogenase [NADP+] (EC 1.2.1.16)
